Organism: Mus musculus
Source: CORUM 5.0

Subunits:
Cbl
Pik3cd
Pik3r2

Complex: Cbl-Pik3cd-Pik3r2 complex